Complex: Apba1-Cask-Nrxn1-Ppfia1 complex
Species: Mus musculus
Database: CORUM
Synonyms: liprin-alpha-CASK-neurexin1beta-Mint1 complex
Functions: regulation of protein serine/threonine kinase activity
Purification: pull down
Reference: PMID 27015872

Subunits (4):
- Ppfia1 (protein tyrosine phosphatase, receptor type, f polypeptide (PTPRF), interacting protein (liprin), alpha 1): Liprin-alpha 1
- Nrxn1 (neurexin I): Neurexin-1-beta
- Apba1 (amyloid beta precursor protein binding family A member 1): Amyloid beta A4 precursor protein-binding family A member 1
- Cask (calcium/calmodulin dependent serine protein kinase): Peripheral plasma membrane protein CASK
